PAR-1-activating peptide
Homo sapiens, Comparative Toxicogenomics Database, MeSH C462999

PAR-1-activating peptide results in increased phosphorylation of protein:
- AKT1, MAPK1, MAPK3, NCF1 (PMID 35288162)

Effects on cell and tissue processes:
- PAR-1-activating peptide affects cellular calcium ion homeostasis, in Blood Platelets, Intracellular Space (PMID 35288162)
- [PAR-1-activating peptide affects cellular calcium ion homeostasis] which results in increased abundance of Calcium, in Blood Platelets, Intracellular Space (PMID 35288162)
- PAR-1-activating peptide results in increased platelet activation, in Blood Platelets (PMID 35288162)
- [PAR-1-activating peptide results in increased platelet activation] which results in increased secretion of Adenosine Triphosphate, in Blood Platelets (PMID 35288162)
- 2,4,3',5'-tetramethoxystilbene affects the reaction [PAR-1-activating peptide results in increased platelet aggregation], in Blood Platelets (PMID 35288162)
- PAR-1-activating peptide results in increased platelet aggregation, in Blood Platelets (PMID 35288162)
- PAR-1-activating peptide results in increased positive regulation of platelet aggregation, in Plasma (PMID 25329809)
